9-hydroxy-6,7-dimethoxydalbergiquinol
organism not stated, Comparative Toxicogenomics Database, MeSH C000591712

Interactions in context:
- 9-hydroxy-6,7-dimethoxydalbergiquinol inhibits the reaction [Dihydrotestosterone binds to AR protein] (PMID 9423292)
